papla-GEM: RNA degradation
Organism: Papiliotrema laurentii
3 reactions and 1 gene.

reaction | equation | compartment | EC | gene rule | PMID
phosphofructokinase | ATP + D-fructose 6-phosphate -> ADP + D-fructose 1,6-bisphosphate + H+ | cytoplasm | 2.7.1.11 | PAPLA_01164 | -
phosphofructokinase (s7p) | ATP + sedoheptulose 7-phosphate -> ADP + H+ + sedoheptulose 1,7-bisphosphate | cytoplasm | 2.7.1.11 | PAPLA_01164 | -
enolase | 2-phospho-D-glyceric acid <-> H2O + phosphoenolpyruvate | cytoplasm | 4.2.1.11 | - | -